Organism: Ignicoccus hospitalis (strain KIN4/I / DSM 18386 / JCM 14125)

Sub-pathway: carbamoyl phosphate from L-arginine
Step 2 of 2: Ornithine carbamoyltransferase, gene arcB (Igni_1387), UniProt A8ACB1, EC 2.1.3.3
  carbamoyl phosphate + L-ornithine = L-citrulline + phosphate + H(+) [RHEA:19513]
  Location: Cytoplasm
  Function: Reversibly catalyzes the transfer of the carbamoyl group from carbamoyl phosphate (CP) to the N(epsilon) atom of ornithine (ORN) to produce L-citrulline.
  Evidence for the pathway: by sequence model

Pathway: L-arginine degradation via ADI pathway (amino-acid degradation) in Ignicoccus hospitalis (strain KIN4/I / DSM 18386 / JCM 14125).
